Text mining of the figure suggests these Homo sapiens genes: CD14, MTOR, MYD88

Caption: Altered gut microbiota is responsible for pancreatic cancer progression. a. High-fat diet intake alters the gut microbiota composition. Altered gut microbiota secrete lipopolysaccharides (LPS), which enters circulation by damaging intestinal tight junction proteins. Circulatory LPS then binds to the toll like receptor on immune cells to recruit MyD88 or TRIF adaptor molecules. These molecules further activate MAPK and NF-κB pathways to activate several inflammatory cytokines, leading to cancer cell proliferation. b. Short-chain fatty acids (SCFAs) are released from resistant starch by the gut microbiota that enters the circulation. Afterward, SCFAs bind to G-protein-coupled receptors to activate the MAPK signaling pathway, triggering cancer cell proliferation.
Paper: Pancreatic cancer associated with obesity and diabetes: an alternative approach for its targeting. Ramesh Pothuraju, et al. J Exp Clin Cancer Res. 2018;37:319. PMC6299603, F3
Pathway figure: Altered gut microbiota is responsible for pancreatic cancer progression
